# hsa-miR-5581-3p

Organism: Homo sapiens
Source: miRTarBase
Content: experimentally tested microRNA to target interactions; genes are those of the organism named

Weak evidence from HITS-CLIP, PMID 19536157 (9):
- ADAM22 (ADAM metallopeptidase domain 22)
- CHCHD3 (coiled-coil-helix-coiled-coil-helix domain containing 3)
- GRIK3 (glutamate ionotropic receptor kainate type subunit 3)
- IMPG1 (interphotoreceptor matrix proteoglycan 1)
- MTPN (myotrophin)
- SIPA1L1 (signal induced proliferation associated 1 like 1)
- VNN3P (vanin 3, pseudogene)
- VPREB1 (V-set pre-B cell surrogate light chain 1)
- WIPF2 (WAS/WASL interacting protein family member 2)

Weak evidence from HITS-CLIP, PMID 23313552 (3):
- SELENOI (selenoprotein I)
- PIM1 (Pim-1 proto-oncogene, serine/threonine kinase)
- NCMAP (non-compact myelin associated protein)

Weak evidence from HITS-CLIP, PMID 23824327 (12):
C1orf56, CLEC2D, CSNK2A1, HAS2, HSPA6, ILRUN, MGAT5, POLR1A, SEPTIN7, STAT3, SUN2, ZDHHC14

Weak evidence from PAR-CLIP, PMID 20371350 (6):
- ARK2N (arkadia (RNF111) N-terminal like PKA signaling regulator 2N)
- MYLK (myosin light chain kinase)
- NAV1 (neuron navigator 1)
- RAD54L2 (RAD54 like 2)
- YWHAE (tyrosine 3-monooxygenase/tryptophan 5-monooxygenase activation protein epsilon)
- ZBTB18 (zinc finger and BTB domain containing 18)

Weak evidence from PAR-CLIP, PMID 21572407 (3):
- CSTF2T (cleavage stimulation factor subunit 2 tau variant)
- USP38 (ubiquitin specific peptidase 38)
- CDKN1B (cyclin dependent kinase inhibitor 1B)

Weak evidence from PAR-CLIP, PMID 22012620 (2):
- SPTLC2 (serine palmitoyltransferase long chain base subunit 2)
- CPT1A (carnitine palmitoyltransferase 1A)

Weak evidence from PAR-CLIP, PMID 22100165 (3):
- ABLIM1 (actin binding LIM protein 1)
- VOPP1 (VOPP1 WW domain binding protein)
- ZNF439 (zinc finger protein 439)

Weak evidence from PAR-CLIP, PMID 22291592 (1):
- PRLR (prolactin receptor)

Weak evidence from PAR-CLIP, PMID 23446348 (3):
QRFPR DNAJB6 CERT1

Weak evidence from PAR-CLIP, PMID 23592263 (5):
- DNAJC10 (DnaJ heat shock protein family (Hsp40) member C10)
- FEM1A (fem-1 homolog A)
- FOS (Fos proto-oncogene, AP-1 transcription factor subunit)
- RNF168 (ring finger protein 168)
- UCHL5 (ubiquitin C-terminal hydrolase L5)

Weak evidence from PAR-CLIP, PMID 23708386 (1):
TAB3

Weak evidence from PAR-CLIP, PMID 24398324 (2):
NSD1, MSANTD2

Weak evidence from PAR-CLIP, PMID 26701625 (3):
KLHL21, NKD1, TNPO2

Weak evidence from PAR-CLIP, PMID 27292025 (3):
DPM2 PAK4 RPL41
